Equation: a 1-alkyl-2-(5Z,8Z,11Z,14Z)-eicosatetraenoyl-sn-glycero-3-phosphocholine + a 1-O-alkyl-sn-glycero-3-phosphoethanolamine = a 1-O-alkyl-2-(5Z,8Z,11Z,14Z)-eicosatetraenoyl-sn-glycero-3-phosphoethanolamine + a 1-O-alkyl-sn-glycero-3-phosphocholine
Left side:
- a 1-alkyl-2-(5Z,8Z,11Z,14Z)-eicosatetraenoyl-sn-glycero-3-phosphocholine [1-O-alkyl-2-O-arachidonoyl-sn-glycero-3-phosphocholine]: CHEBI:28894; formula C28H49NO7PR, charge 0; SMILES *OC[C@H](COP(=O)([O-])OCC[N+](C)(C)C)OC(=O)CCC/C=C\C/C=C\C/C=C\C/C=C\CCCCC
- a 1-O-alkyl-sn-glycero-3-phosphoethanolamine [1-alkyl-sn-glycero-3-phosphoethanolamine zwitterion]: CHEBI:76168; formula C5H13NO6PR, charge 0; SMILES *OC[C@@H](O)COP(=O)([O-])OCC[NH3+]
Right side:
- a 1-O-alkyl-2-(5Z,8Z,11Z,14Z)-eicosatetraenoyl-sn-glycero-3-phosphoethanolamine [1-O-alkyl-2-arachidonoyl-sn-glycero-3-phosphoethanolamine zwitterion]: CHEBI:76251; formula C25H43NO7PR, charge 0; SMILES *OC[C@H](COP(=O)([O-])OCC[NH3+])OC(=O)CCC/C=C\C/C=C\C/C=C\C/C=C\CCCCC
- a 1-O-alkyl-sn-glycero-3-phosphocholine [1-alkyl-sn-glycero-3-phosphocholine]: CHEBI:30909; formula C8H19NO6PR, charge 0; SMILES *OC[C@@H](O)COP(=O)([O-])OCC[N+](C)(C)C
Reaction SMILES (left to right): *OC[C@H](COP(=O)([O-])OCC[N+](C)(C)C)OC(=O)CCC/C=C\C/C=C\C/C=C\C/C=C\CCCCC.*OC[C@@]([H])(O)COP(=O)([O-])OCC[NH3+]>>*OC[C@H](COP(=O)([O-])OCC[NH3+])OC(=O)CCC/C=C\C/C=C\C/C=C\C/C=C\CCCCC.*OC[C@@H](O)COP(=O)([O-])OCC[N+](C)(C)C
Status: approved, chemically balanced.
Specific form of: a 1-O-alkyl-sn-glycero-3-phosphoethanolamine + a 1-O-alkyl-2-acyl-sn-glycero-3-phosphocholine = a 1-O-alkyl-2-acyl-sn-glycero-3-phosphoethanolamine + a 1-O-alkyl-sn-glycero-3-phosphocholine (RHEA:20972)

Literature: PMID:4008481, PMID:1641397

Enzyme classification: EC 2.3.1.147, glycerophospholipid arachidonoyl-transferase (CoA-independent)
Gene Ontology function: GO:0047177 glycerophospholipid arachidonoyl-transferase (CoA-independent) activity
Cross-references: MetaCyc 2.3.1.147-RXN; KEGG R04720
Rhea entry RHEA:15409.
